Polypeptide chain elongation in Teredinibacter turnerae (strain ATCC 39867 / T7901)

Class: Protein biosynthesis

Member: Elongation factor P, gene efp (TERTU_0667), UniProt C5BNT8
  Location: Cytoplasm
  Function: Involved in peptide bond synthesis. Alleviates ribosome stalling that occurs when 3 or more consecutive Pro residues or the sequence PPG is present in a protein, possibly by augmenting the peptidyl transferase activity of the ribosome. Modification of Lys-34 is required for alleviation.
  Evidence for the pathway: by sequence model
